Regulator: ASPA
Type: protein
Organism: Homo sapiens
Identifier: P45381
Protein name: Aspartoacylase

Targets:
1. ASPA up-regulates the quantity of L-aspartate(1-) (small molecule) by chemical modification. PMID 17194761
2. ASPA up-regulates the quantity of acetic acid (small molecule) by chemical modification. PMID 17194761
3. ASPA down-regulates the quantity of N-acetyl-L-aspartate(2-) (small molecule) by chemical modification. PMID 17194761